A biosynthetic gene cluster
Organism: Aspergillus terreus (NCBI taxon 33178)
Biosynthetic class: PKS
Locus: AF141925.1
Annotation: completeness unknown, quality questionable, entry retired (Duplicate of BGC0000088).

This cluster makes lovastatin (MIBiG BGC0000089).

Compounds
- lovastatin: C24H36O5, 404.2563 Da; SMILES CC[C@H](C)C(=O)O[C@H]1C[C@H](C=C2[C@H]1[C@H]([C@H](C=C2)C)CC[C@@H]3C[C@H](CC(=O)O3)O)C; database ids pubchem:53232

See also: BGC0000088